Reaction: 4-pyridoxate [side 1] + H(+) [side 2] + ADP [side 2] + phosphate [side 2] = 4-pyridoxate [side 2] + ATP [side 2] + H2O [side 2]
Mass and charge balanced. Transport between compartments.
Compounds:
- 4-pyridoxate (MNXM1530; chebi:30959), C8H8NO4, charge -1, SMILES CC1=NC=C(CO)C(C(=O)[O-])=C1O
- H(+) (MNXM1; mnx:PROTON), H, charge 1, SMILES [H+]
- ADP (MNXM40333; chebi:456216), C10H12N5O10P2, charge -3, SMILES NC1=NC=NC2=C1N=CN2[C@@H]1O[C@H](COP(=O)([O-])OP(=O)([O-])[O-])[C@@H](O)[C@H]1O
- phosphate (MNXM9; chebi:43474), HO4P, charge -2, SMILES [H]OP(=O)([O-])[O-]
- ATP (MNXM3; chebi:30616), C10H12N5O13P3, charge -4, SMILES NC1=NC=NC2=C1N=CN2[C@@H]1O[C@H](COP(=O)([O-])OP(=O)([O-])OP(=O)([O-])[O-])[C@@H](O)[C@H]1O
- H2O (WATER; mnx:WATER), H2O, charge 0, SMILES [H]O[H]

The same reaction in each source database:
- BiGG: ADP C10H12N5O10P2 [cytosol] + H+ [cytosol] + Phosphate [cytosol] + 4-Pyridoxate [extracellular] = ATP C10H12N5O13P3 [cytosol] + H2O H2O [cytosol] + 4-Pyridoxate [cytosol]
- VMH: Water [cytosol] + ATP [cytosol] + 4-pyridoxate [cytosol] => h [cytosol] + ADP [cytosol] + hydrogenphosphate [cytosol] + 4-pyridoxate [extracellular]

Names: 4-Pyridoxal secretion

Source identifiers: BiGG 4PYRDX, VMH 4PYRDX
MetaNetX MNXR95053
